EC 6.3.4.2: CTP synthase (glutamine hydrolysing) (BRENDA) (part 4 of 5)
Reaction: ATP + UTP + L-glutamine = ADP + phosphate + CTP + L-glutamate

Post-translational modification:
- phosphoprotein (CTP synthetase is phosphorylated by protein kinase C which leads to 95fold higher activity of CTP synthetase 1. Phosphopeptide mapping and phosphoamino acid analyses shows that CTP synthetase 1 is phosphorylated on multiple serine and threonine residues. It is indicated that protein kinase C phosphorylation at Ser462 stimulates human CTP synthetase 1 activity, whereas phosphorylation at Thr455 inhibits activity); Homo sapiens [Chang 2007]
- phosphoprotein (Low serum treatment increases CTPS2 phosphorylation. Ser568 and Ser571 are two major phosphorylation sites, and Ser568 is phosphorylated by casein kinase 1 both in vitro and in vivo. Mutation of S568A but not S571A significantly increases CTPS2 activity. The S568A mutation has a greater effect on the glutamine than ammonia-dependent activity); Homo sapiens [Kassel 2010]
- phosphoprotein (it is shown that Ser-574 and Ser-575 are phosphorylated residues. Mutation of Ser-571 demonstrates that Ser-571 is the major site phosphorylated by glycogen synthase kinase 3 in intact human embryonic kidney 293 cells by glycogen synthase kinase 3 in vitro. Mutation of Ser-575 prevents phosphorylation of Ser-571, suggesting phosphorylation of Ser-575 is necessary for priming the glycogen synthase kinase 3 phosphorylation of Ser-571); Homo sapiens [Higgins 2007]
- phosphoprotein (phosphorylation of CTP synthetase by protein kinase A results in the stimulation of CTP synthetase activity. The mechanism of stimulation involves an increase in Vmax of the reaction and an increase of the enzyme affinity for ATP); Saccharomyces cerevisiae [Yang 1996]
- phosphoprotein (phosphorylation of the purified native CTP synthetase with protein kinase A and protein kinase C facilitates the nucleotide-dependent tetramerization. Dephosphorylation of native CTP-desynthetase with alkaline phosphatase prevents the nucleotide-dependent tetramerization of the enzyme); Saccharomyces cerevisiae [Pappas 1998]
- phosphoprotein (stimulation/inhibition of protein kinase A and protein kinase C does not alter the phosphorylation of endogenous human CTPS1 in human embryonic kidney 293 cells. Low serum conditions increased phosphorylation of endogenous CTPS1 and phosphorylation is inhibited by the glycogen synthase kinase 3 (GSK3) inhibitor indirubin-3-monoxime and GSK3beta short interfering RNAs, demonstrating the involvement of glycogen synthase kinase 3 in phosphorylation of endogenous human CTPS1); Homo sapiens [Higgins 2007]
- phosphoprotein (the CTPS1-encoded enzyme is phosphorylated by protein kinases A and C at Thr455, and these phosphorylations stimulate CTP synthetase activity and increase cellular CTP levels and the utilization of the Kennedy pathway); Homo sapiens [Chang 2008]
- phosphoprotein (the URA7-encoded enzyme is phosphorylated at Ser424 by protein kinases A and C, and these phosphorylations stimulate CTP synthetase activity and increase cellular CTP levels and the utilization of the Kennedy pathway); Saccharomyces cerevisiae [Chang 2008]
- phosphoprotein (the enzyme is phosphorylated and stimulated by protein kinase C. Phosphorylation of CTP synthetase on Ser36, Ser330, Ser354, and Ser454 regulates the levels of CTP and phosphatidylcholine synthesis); Saccharomyces cerevisiae [Park 2003]
- ubiquitination (reversible ubiquitination regulates the dynamic assembly of the filamentous structures of Drosophila CTPsyn. The proto-oncogene Cbl, an E3 ubiquitin ligase, controls CTPsyn filament formation in endocycles. The E3 ligase activity of Cbl is required for CTPsyn filament formation, and Cbl does not affect the protein levels of CTPsyn. In the absence of Cbl or with knockdown of CTPsyn, the progression of the endocycle-associated S phase is impaired. Overexpression of wild-type, but not enzymatically inactive CTPsyn, rescues the endocycle defect in Cbl mutant cells); Drosophila melanogaster [Wang 2015]

Variants:
- Escherichia coli CtpS can replace the enzymatic and morphogenic functions of Caulobacter crescentus CtpS; Escherichia coli [Ingerson-Mahar 2010]
- deletion of the C-terminal regulatory domain, residues Ser562-Asp591, of CTPS1 greatly increases the Vmax of the enzyme; Homo sapiens [Kassel 2010]
- it can be suggested that the conformational change associated with binding ATP may be transmitted through the L10-alpha11 structural unit (residues 297-312) and thereby mediate effects on the glutaminase activity of CTPS; Escherichia coli [MacLeod 2006]
- the ura7D/ura8D double mutant, that lacks CTP synthetase activity, shows a lethal phenotype, which can be rescued by functional expression of human CTPS1 and CTPS2 genes that encode CTP synthetase enzymes. In an ura8 mutant, CTP levels are 22% lower than in wild-type, whereas the CTP concentration in an ura7 mutant is 64% lower than in wild-type; Saccharomyces cerevisiae [Chang 2008]
- A20R mutation disrupts cytoophidium assembly; Drosophila melanogaster [Huang 2017]
- C379A (mutant enzyme is fully active with ammonia but has no glutamine-dependent activity, no inhibition by glutamate gamma-semialdehyde); Escherichia coli [Bearne 2001]
- C404G (inactive); Saccharomyces cerevisiae [Noree 2014]
- D107A (enzyme exhibits wild-type NH3-dependent activity and affinity for glutamine, but impaired glutamine-dependent CTP formation, affinity of the mutant enzyme for GTP is reduced 2-4fold); Escherichia coli [Iyengar 2003]
- D149E (the single point mutation in the resistant strain L2/CPEC results in loss of CTP feedback inhibition, cells are resistant to the cytotoxic effects of cyclopentenyl cytosine); Chlamydia trachomatis [Wylie 1996a]
- D70A (mutation in the ATP binding site, mutant exhibits approximately twofold increase in the number of cells containing filaments); Saccharomyces cerevisiae [Noree 2014]
- DELTA20 deletion of the N-terminal 20 amino acids alone is sufficient to disrupt cytoophidium assembly, mutant protein forms distinct cytoplasmic structures which appear as large clusters; Drosophila melanogaster [Huang 2017]
- E103A (mutant enzyme exhibits no glutamine-dependent activity and is only partially active with NH3); Escherichia coli [Iyengar 2003]
- E146A (mutation in the ATP binding site, mutant exhibits approximately twofold increase in the number of cells containing filaments); Saccharomyces cerevisiae [Noree 2014]
- E161K (mutation in CTP binding site, filament formation is completely disrupted and the enzyme can only form foci. Mutation decreases the affinity of the enzyme for CTP); Saccharomyces cerevisiae [Noree 2014]
- E161K (specific activity of the mutant URA7-encoded and URA8-encoded enzymes are 2fold greater when compared with the wild-type enzymes. The mutant enzymes are less sensitive to CTP product inhibition with inhibitor constants for CTP of 8.4fold- and 5.5fold greater, respectively, than those of their wild-type counterparts. Cells expressing the E161K mutant enzymes on a multicopy plasmid exhibit an increase in resistance to the pyrimidine poison and cancer therapeutic drug cyclopentenylcytosine and accumulate elevated levels of CTP when compared with cells expressing the wild-type enzymes. Cells expressing the E161K mutation in the URA7-encoded CTP synthetase exhibit an 1.5fold increase in the utilization of the Kennedy pathway for phosphatidylcholine synthesis when compared with control cells. Cells bearing the mutation also exhibit an 1.5fold increase in the synthesis of phosphatidylcholine, 1.3fold for phosphatidylethanolamine and 2fold for phosphatidate and a 1.7fold decrease in synthesis of phosphatidylserine. Cells bearing the e161K mutation exhibit an 1.6fold increase in the ratio of total neutral lipids to phospholipids, an 1.4fold increase in triacylglycerol, a 1.7fold increase in free fatty acids, an1.8fold increase in ergosterol ester and a 1.3fold decrease in diacylgylcerol when compared with control cells); Saccharomyces cerevisiae [Ostrander 1998]
- E362Q (turnover number for NH4Cl-dependent GTP synthesis reaction is 1.6fold higher than wild-type value); Lactococcus lactis [Willemös 2005]
- E579A (HEK 293 cells: no effect on phosphorylation of CTPS1 by glycogen synthase kinase 3); Homo sapiens [Higgins 2007]
- G110A (affinity of the mutant enzyme for GTP is reduced 2-4fold, enzyme exhibits wild-type NH3-dependent activity and affinity for glutamine, but impaired glutamine-dependent CTP formation); Escherichia coli [Iyengar 2003]
- G142A (site-directed mutagenesis, inactive mutant with both ammonia and glutamine); Escherichia coli [Lunn 2008]
- G143A (site-directed mutagenesis, kcat/Km for ammonia-dependent and glutamine-dependent CTP formation by mutant G143A are reduced by 22fold and 16fold, respectively, compared to the wild-type enzyme. The mutant is able to form active tetramers in the presence of ATP and UTP); Escherichia coli [Lunn 2008]
- G146A (site-directed mutagenesis, kcat/Km for ammonia-dependent and glutamine-dependent CTP formation by mutant G143A are reduced by 1.4fold and 1.8fold, respectively, compared to the wild-type enzyme. The mutant is able to form active tetramers in the presence of ATP and UTP); Escherichia coli [Lunn 2008]
- G351A (mutation increases lability of the enzyme, mutant enzyme is not overproduced because of apparent instability and proteolytic degradation); Escherichia coli [Weng 1987]
- G352C (mutation increases lability of the enzyme, mutation abolishes the capacity to form the covalent glutaminyl-cysteine379 catalytic intermediate, thus preventing glutamine amide transfer function, mutant enzyme is not overproduced because of apparent instability and proteolytic degradation); Escherichia coli [Weng 1987]
- G352P (mutation increases lability of the enzyme, mutation abolishes the capacity to form the covalent glutaminyl-cysteine379 catalytic intermediate, thus preventing glutamine amide transfer function, mutant enzyme is not overproduced because of apparent instability and proteolytic degradation); Escherichia coli [Weng 1987]
- G360A (5fold increase in GTP-dependent activation of uncoupled glutamine hydrolysis compared to wild-type enzyme. Turnover number for NH4Cl-dependent GTP synthesis reaction is 1.2fold higher than wild-type value); Lactococcus lactis [Willemös 2005]
- G360P (mutant enzyme shows no GTP activation of the uncoupled glutaminase reaction, about 4fold lower turnover number for NH4Cl-dependent CTP synthesis reaction than wild-type enzyme); Lactococcus lactis [Willemös 2005]
- H118A (mutant enzyme exhibits no glutamine-dependent activity and is only partially active with NH3); Escherichia coli [Iyengar 2003]
- in cytoophidium assembly, formation of heteromeric CTP synthase filaments takes place, which is disrupted by CTP synthase carrying a mutated N-terminal alanine residue. N-terminal swapping, i.e. exchange of the 20 N-terminal amino acids to the residues of human and yeast CTP synthase does not affect CTPsyn cytoophidium assembly; Drosophila melanogaster [Huang 2017]
- K102A (mutant enzyme exhibits wild-type activity with respect to NH3 and glutamine); Escherichia coli [Iyengar 2003]
- K297A (replacement of lysine 297 by alanine does not affect NH3-dependent CTP formation, relative to wild-type CTPS, but reduces kcat for the glutaminase activity 78fold); Escherichia coli [MacLeod 2006]
- K2E mutation disrupts cytoophidium assembly; Drosophila melanogaster [Huang 2017]
- K306A (replacement of lysine 306 by alanine reduces the rate of 2',3'-dialdehyde adenosine 5'-triphosphate-dependent inactivation (Kinact = 0.0058/sec, Ki = 3.7 mM) and reduces the apparent affinity for CTPS for both ATP and UTP by 2fold. The efficiency of K306A-catalyzed glutamine-dependent CTP formation is also reduced 2fold while near wild type activity is observed when NH3 is the substrate. These findings suggest that Lys 206 is not essential for ATP binding, but does play a role in bringing about the conformational changes that mediate interactions between ATP and UTP sites, and between the ATP-binding site and the glutamine amide transfer domain); Escherichia coli [MacLeod 2006]
- L109A (enzyme exhibits wild-type NH3-dependent activity and affinity for glutamine, but impaired glutamine-dependent CTP formation, affinity of the mutant enzyme for GTP is reduced 2-4fold); Escherichia coli [Iyengar 2003]
- L109A (uncoupling of the hydrolysis of gamma-glutamyl hydroxamate and nascent NH2OH production from N4-hydroxy-CTP formation is more pronounced with mutant than with wild-type enzyme); Escherichia coli [Lunn 2004]
- R104A (mutant enzyme exhibits no glutamine-dependent activity and is only partially active with NH3); Escherichia coli [Iyengar 2003]
- R105A (enzyme exhibits wild-type NH3-dependent activity and affinity for glutamine, but impaired glutamine-dependent CTP formation); Escherichia coli [Iyengar 2003]
- R359M (mutant enzyme shows no GTP activation of the uncoupled glutaminase reaction. Turnover number for NH4Cl-dependent GTP synthesis reaction is 1.1fold higher than wild-type value); Lactococcus lactis [Willemös 2005]
- R359P (mutant enzyme shows no GTP activation of the uncoupled glutaminase reaction. Turnover number for NH4Cl-dependent GTP synthesis reaction is 1.2fold lower than wild-type value); Lactococcus lactis [Willemös 2005]
- R381M (mutation in L11 lid, 3.1fold increase in the number of cells forming filaments); Saccharomyces cerevisiae [Noree 2014]
- R381P (mutation in L11 lid, 3.1fold increase in the number of cells forming filaments); Saccharomyces cerevisiae [Noree 2014]
- S330A (CTP synthetase activity in cells bearing the mutant enzyme is elevated, mutation causes an elevation in the Vmax of the reaction. Mutation does not have a major effect on the oligomerization of CTP synthetase); Saccharomyces cerevisiae [Park 2003]
- S354A (CTP synthetase activity in extracts from cells bearing the mutant enzyme is reduced when compared with cells bearing the wild-type enzyme, decrease in Vmax of the reaction. The amount of inactive dimeric enzyme form is 98% greater compared to wild-type enzyme); Saccharomyces cerevisiae [Park 2003]
- S36A (CTP synthetase activity in extracts from cells bearing the mutant enzyme is reduced when compared with cells bearing the wild-type enzyme, decrease in Vmax of the reaction. The amount of inactive dimeric enzyme form is 54% greater compared to wild-type enzyme); Saccharomyces cerevisiae [Park 2003]
- S36A (mutation in phosphorylation site, causes an approximately twofold decrease in the frequency of filament formation); Saccharomyces cerevisiae [Noree 2014]
- S454A (CTP synthetase activity in extracts from cells bearing the mutant enzyme is reduced when compared with cells bearing the wild-type enzyme. Mutation does not have a major effect on the oligomerization of CTP synthetase); Saccharomyces cerevisiae [Park 2003]
- S462A/T455A (S462A and T455A mutations result in a decreased CTP synthetase 1 phosphorylation which appear to be much less than of the individual mutant enzymes S462A or T455A); Homo sapiens [Chang 2007]
- S568A (2fold increase in Km value for UTP. Mutation of S568A significantly increases CTPS2 activity. The S568A mutation has a greater effect on the glutamine than ammonia-dependent activity); Homo sapiens [Kassel 2010]
- S571A (4fold increase in Km value for UTP); Homo sapiens [Kassel 2010]
- S571I (Ser-571 is the major site phosphorylated by glycogen synthase kinase 3 in intact human embryonic kidney 293 cells); Homo sapiens [Higgins 2007]
- S571I/S574A (phosphorylation by glycogen synthase kinase 3 does not show altered incorporation of phosphate compared with S571I alone); Homo sapiens [Higgins 2007]
- S571I/S574A/S575A (phosphorylation by glycogen synthase kinase 3 shows a slight decrease in the amount of phosphate incorporated into CTPS1 compared with S571I/S575A, suggesting that Ser-574 may serve as a minor secondary site for glycogen synthase kinase 3 phosphorylation); Homo sapiens [Higgins 2007]
- S571I/S575A (phosphorylation by glycogen synthase kinase 3 shows slightly elevated amounts of phosphate incorporated into CTPS1 compared with S571I, suggesting that without the ability to phosphorylate Ser-571 or Ser-575 in vitro, glycogen synthase kinase 3 may phosphorylate an alternative site, albeit to a much lesser extent); Homo sapiens [Higgins 2007]
- S574A (greatly reduces phosphorylation by glycogen synthase kinase 3); Homo sapiens [Higgins 2007]
- S574A/S575A (greatly reduces phosphorylation by glycogen synthase kinase 3); Homo sapiens [Higgins 2007]
- S575A (greatly reduces phosphorylation by glycogen synthase kinase 3. Mutation of Ser-575 prevents the phosphorylation of Ser-571, suggesting that phosphorylation of Ser-575 is necessary for priming the glycogen synthase kinase 3 phosphorylation of Ser-571); Homo sapiens [Higgins 2007]
- S575A (site-directed mutagenesis the mutant does not interact with peptidyl prolyl isomerase Pin1); Homo sapiens [Higgins 2008]
- T455A (T455A mutation causes a 78% decrease in protein kinase A phosphorylation); Homo sapiens [Choi 2007]
- V349S (mutation increases lability of the enzyme); Escherichia coli [Weng 1987]
- Y3E mutation disrupts cytoophidium assembly; Drosophila melanogaster [Huang 2017]

Subunits:
- CTP synthetase oligomerizes to a tetramer in the presence of its substrates UTP and ATP; Saccharomyces cerevisiae [Yang 1994]
- binding of the substrates ATP and UTP, or the product CTP, promotes oligomerization of CTPS from inactive dimers to active tetramers, Gly142 is critical for nucleotide-dependent oligomerization of CTPS to active tetramers. Oligomerization of Gly mutant enzymes, overview; Escherichia coli [Lunn 2008]
- the enzyme can dissociate to an apparently inactive monomer. The dissociation is reversible and the rate of association is slow; Escherichia coli [Anderson 1983]
- x * 100000, SDS-PAGE; Plasmodium falciparum [Yuan 2005]
- x * 56180, calculation from nucleotide sequence; Escherichia coli [van Kuilenburg 2000a]
- x * 59500, calculated; Anoxybacillus gonensis [Sandalli 2014]
- x * 64622, calculation from nucleotide sequence; Saccharomyces cerevisiae [van Kuilenburg 2000a]
- x * 64783, calculation from nucleotide sequence; Saccharomyces cerevisiae [van Kuilenburg 2000a]
- x * 65514, calculation from nucleotide sequence; Mus musculus [van Kuilenburg 2000a]
- x * 65678, calculation from nucleotide sequence; Homo sapiens [van Kuilenburg 2000a]
- x * 66705,calculation from nucleotide sequence; Homo sapiens [van Kuilenburg 2000a]
- x * 66710, calculation from nucleotide sequence; Mus musculus [van Kuilenburg 2000a]
- x * 70000, SDS-PAGE; Trypanosoma brucei, Mus musculus, Homo sapiens, Drosophila melanogaster [Steeves 2011, Gou 2014, Azzam 2013]
- dimer (2 * 66000, SDS-PAGE); Mus musculus [Kizaki 1985]
- dimer (crystallization data and sedimentation-ultracentrifugation experiments); Saccharolobus solfataricus [Lauritsen 2011]
- dimer (the enzyme is a dimer of 108000 Da, the dimer associates to form a tetramer in the presence of either ATP or UTP); Escherichia coli [Zalkin 1985]
- tetramer; Lactococcus lactis [Willemoes 2003]
- tetramer (2 * 60000); Lactococcus lactis [Wadskov-Hansen 2001]
- tetramer (4 * 50000, SDS-PAGE); Escherichia coli [Anderson 1983]
- tetramer (4 * 52000, enzyme exists as tetramer in presence of UTP, Mg2+ and ATP); Escherichia coli [Long 1978, Koshland jr. 1974]
- tetramer (4 * 68000, SDS-PAGE); Saccharomyces cerevisiae [Yang 1994]
- tetramer (UTP and ATP are responsible for the tetramerization and activation of the inactive dimeric form of the enzyme. UTP is absolutely required for the tatramerization of the enzyme when ATP is present at a saturating concentration); Saccharomyces cerevisiae [Pappas 1999]
- tetramer (conserved Gly142 is critical for tetramerization, overview); Escherichia coli [Lunn 2008]
- tetramer (the enzyme exists as an inactive dimer in the absence of ATP and UTP. In the presence of saturating concentrations of ATP and UTP, the CTP synthetase protein exists as an active tetramer. Increasing concentrations of ATP and UTP cause a dose-dependent conversion of the dimeric species to a tetramer. Tetramerization is dependent on UTP and Mg2+ ions. ATP facilitates the UTP-dependent teramerization of CTP synthetase by a mechanism that involves the ATP-dependent phosphorylation of UTP catalyzed by the enzyme); Saccharomyces cerevisiae [Pappas 1998]

Molecular weight:
- 100000 Da (x * 100000, SDS-PAGE); Plasmodium falciparum [Yuan 2005]
- 105000 Da (dimer, gel filtration); Escherichia coli [Long 1978, Koshland jr. 1974]
- 118000 Da (gel filtration); Mus musculus [Kizaki 1981]
- 122000 Da (sucrose density gradient centrifugation); Mus musculus [Kizaki 1985]
- 128000 Da (monomer, gel filtration); Bos taurus [Weinfeld 1978]
- 138000 Da (sucrose density gradient centrifugation in absence of nucleotides); Bos taurus [McPartland 1976]
- 210000 Da (sucrose density gradient centrifugation in presence of nucleotides); Bos taurus [McPartland 1976]
- 210000 Da (tetramer); Escherichia coli [Long 1978]
- 234000 Da (gel filtration); Lactococcus lactis [Wadskov-Hansen 2001]
- 263000 Da (dimer, gel filtration); Bos taurus [Weinfeld 1978]
- 280000 Da (tetramer, gel filtration); Lactococcus lactis [Willemoes 2003]
- 50000 Da (4 * 50000, SDS-PAGE); Escherichia coli [Anderson 1983]
- 52000 Da (4 * 52000, enzyme exists as tetramer in presence of UTP, Mg2+ and ATP); Escherichia coli [Long 1978, Koshland jr. 1974]
- 56180 Da (x * 56180, calculation from nucleotide sequence); Escherichia coli [van Kuilenburg 2000a]
- 60000 Da (2 * 60000); Lactococcus lactis [Wadskov-Hansen 2001]
- 60240 Da (mass spectroscopy, processed N-terminal Met1); Escherichia coli [Braun 2007]
- 60380 Da (mass spectroscopy, unprocessed N-terminal Met1); Escherichia coli [Braun 2007]
- 64622 Da (x * 64622, calculation from nucleotide sequence); Saccharomyces cerevisiae [van Kuilenburg 2000a]
- 64783 Da (x * 64783, calculation from nucleotide sequence); Saccharomyces cerevisiae [van Kuilenburg 2000a]
- 65514 Da (x * 65514, calculation from nucleotide sequence); Mus musculus [van Kuilenburg 2000a]
- 65678 Da (x * 65678, calculation from nucleotide sequence); Homo sapiens [van Kuilenburg 2000a]
- 66000 Da (2 * 66000, SDS-PAGE); Mus musculus [Kizaki 1985]
- 66710 Da (x * 66710, calculation from nucleotide sequence); Mus musculus [van Kuilenburg 2000a]
- 68000 Da (4 * 68000, SDS-PAGE); Saccharomyces cerevisiae [Yang 1994]
- 70000 Da (x * 70000, SDS-PAGE); Trypanosoma brucei, Mus musculus, Homo sapiens, Drosophila melanogaster [Steeves 2011, Gou 2014, Azzam 2013]

pH optimum:
- 10.3-10.4 (ammonia-dependent activity,maximal activity with NH4+ is at least 20% greater than with glutamine); Escherichia coli [Zalkin 1985]
- 7-9 (broad); Rattus norvegicus [Williams 1978]
- 7.3 (assay at); Escherichia coli [Braun 2007]
- 7.5-9.3 (glutamine-dependent activity); Escherichia coli [Zalkin 1985]
- 8; Saccharomyces cerevisiae [Yang 1994]
- 8 (assay at); Escherichia coli, Homo sapiens [MacLeod 2006, Chang 2007, Choi 2007, Lunn 2007, Lunn 2008]
- 8 (dUTP-dependent activity); Saccharomyces cerevisiae [Pappas 1999]
- 8 (glutamine-dependent reaction activated by Co2+); Escherichia coli [Robertson 1993]
- 8 (wild-type and mutant enzymes S36A, S330A, S354A and S454A); Saccharomyces cerevisiae [Park 2003]
- 8-8.5 (assay at); Escherichia coli [Roy 2010]
- 8.1 (assay at); Homo sapiens [Higgins 2007]
- 8.6 (reaction with ammonia); Mus musculus [Kizaki 1981]
- 8.6-8.9 (reaction with glutamine); Mus musculus [Kizaki 1981]
- 8.7 (reaction with NH4+, glutamine-dependent reaction activated by Mg2+ or Mn2+); Escherichia coli [Robertson 1993]
- 9-10; Anoxybacillus gonensis [Sandalli 2014]

References:
[Iyengar 2003] Iyengar, A.; Bearne, S.L. Aspartate-107 and leucine-109 facilitate efficient coupling of glutamine hydrolysis to CTP synthesis by Escherichia coli CTP synthase (2003), Biochem. J., 369, 497-507.
[Bearne 2001] Bearne, S.L.; Hekmat, O.; Macdonnell, J.E. Inhibition of Escherichia coli CTP synthase by glutamate gamma-semialdehyde and the role of the allosteric effector GTP in glutamine hydrolysis (2001), Biochem. J., 356, 223-232.
[van Kuilenburg 2000a] van Kuilenburg, A.B.; Meinsma, R.; Vreken, P.; Waterham, H.R.; van Gennip, A.H. Identification of a cDNA encoding an isoform of human CTP synthetase (2000), Biochim. Biophys. Acta, 1492, 548-552.
[Willemoes 2003] Willemoes, M.; Larsen, S. Substrate inhibition of Lactococcus lactis cytidine 5'-triphosphate synthase by ammonium chloride is enhanced by salt-dependent tetramer dissociation (2003), Arch. Biochem. Biophys., 413, 17-22.
[Park 2003] Park, T.S.; O'Brien, D.J.; Carman, G.M. Phosphorylation of CTP synthetase on Ser36, Ser330, Ser354, and Ser454 regulates the levels of CTP and phosphatidylcholine synthesis in Saccharomyces cerevisiae (2003), J. Biol. Chem., 278, 20785-20794.
[Pappas 1998] Pappas, A.; Yang, W.L.; Park, T.S.; Carman, G.M. Nucleotide-dependent tetramerization of CTP synthetase from Saccharomyces cerevisiae (1998), J. Biol. Chem., 273, 15954-15960.
[Ostrander 1998] Ostrander, D.B.; O'Brien, D.J.; Gorman, J.A.; Carman, G.M. Effect of CTP synthetase regulation by CTP on phospholipid synthesis in Saccharomyces cerevisiae (1998), J. Biol. Chem., 273, 18992-19001.
[Wadskov-Hansen 2001] Wadskov-Hansen, S.L.; Willemoes, M.; Martinussen, J.; Hammer, K.; Neuhard, J.; Larsen, S. Cloning and verification of the Lactococcus lactis pyrG gene and characterization of the gene product, CTP synthase (2001), J. Biol. Chem., 276, 38002-38009.
[Pappas 1999] Pappas, A.; Park, T.S.; Carman, G.M. Characterization of a novel dUTP-dependent activity of CTP synthetase from Saccharomyces cerevisiae (1999), Biochemistry, 38, 16671-16677.
[Weng 1987] Weng, M.; Zalkin, H. Structural role for a conserved region in the CTP synthetase glutamine amide transfer domain (1987), J. Bacteriol., 169, 3023-3028.
[Zalkin 1985] Zalkin, H. CTP synthetase (1985), Methods Enzymol., 113, 282-287.
[Kizaki 1985] Kizaki, H.; Ohsaka, F.; Sakurada, T. CTP synthetase from Ehrlich ascites tumor cells. Subunit stoichiometry and regulation of activity (1985), Biochim. Biophys. Acta, 829, 34-43.
[Anderson 1983] Anderson, P.M. CTP synthetase from Escherichia coli: an improved purification procedure and characterization of hysteretic and enzyme concentration effects on kinetic properties (1983), Biochemistry, 22, 3285-3292.
[Kizaki 1981] Kizaki, H.; Sakurada, T.; Weber, G. Purification and properties of CTP synthetase from Ehrlich ascites tumor cells (1981), Biochim. Biophys. Acta, 662, 48-54.
[Weinfeld 1978] Weinfeld, H.; Savage, C.R.; McPartland, R.P. CTP synthetase of bovine calf liver (1978), Methods Enzymol., 51, 84-90.
[Long 1978] Long, C.; Koshland jr., D.E. Cytidine triphosphate synthetase (1978), Methods Enzymol., 51, 79-83.
[Williams 1978] Williams, J.C.; Kizaki, H.; Weber, G.; Morris, H.P. Increased CTP synthetase activity in cancer cells (1978), Nature, 271, 71-73.
[McPartland 1976] McPartland, R.P.; Weinfeld, H. Cytidine 5'-triphosphate synthetase of calf liver (1976), J. Biol. Chem., 251, 4372-4378.
[Koshland jr. 1974] Koshland jr., D.E.; Levitzki, A. CTP synthetase and related enzymes (1974), The Enzymes, 3rd Ed. (Boyer, P. D. , ed. ), 10, 539-559.
[Yang 1996] Yang, W.L.; Carman, G.M. Phosphorylation and regulation of CTP synthetase from Saccharomyces cerevisiae by protein kinase A (1996), J. Biol. Chem., 271, 28777-28783.
[Wylie 1996a] Wylie, J.L.; Wang, L.L.; Tipples, G.; McClarty, G. A single point mutation in CTP synthetase of Chlamydia trachomatis confers resistance to cyclopentenyl cytosine (1996), J. Biol. Chem., 271, 15393-15400.
[Yang 1994] Yang, W.L.; McDonough, V.M.; Ozier-Kalogeropoulos, O.; Adeline, M.T.; Flocco, M.T.; Carman, G.M. Purification and characterization of CTP synthetase, the product of the URA7 gene in Saccharomyces cerevisiae (1994), Biochemistry, 33, 10785-10793.
[Robertson 1993] Robertson, J.G.; Villafranca, J.J. Characterization of metal ion activation and inhibition of CTP synthetase (1993), Biochemistry, 32, 3769-3777.
[Lunn 2004] Lunn, F.A.; Bearne, S.L. Alternative substrates for wild-type and L109A E. coli CTP synthases: kinetic evidence for a constricted ammonia tunnel (2004), Eur. J. Biochem., 271, 4204-4212.
[Willemös 2005] Willemös, M.; Molgaard, A.; Johansson, E.; Martinussen, J. Lid L11 of the glutamine amidotransferase domain of CTP synthase mediates allosteric GTP activation of glutaminase activity (2005), FEBS J., 272, 856-864.
[Yuan 2005] Yuan, P.; Hendriks, E.F.; Fernandez, H.R.; O'Sullivan, W.J.; Stewart, T.S. Functional expression of the gene encoding cytidine triphosphate synthetase from Plasmodium falciparum which contains two novel sequences that are potential antimalarial targets (2005), Mol. Biochem. Parasitol., 143, 200-208.
[MacLeod 2006] MacLeod, T.J.; Lunn, F.A.; Bearne, S.L. The role of lysine residues 297 and 306 in nucleoside triphosphate regulation of E. coli CTP synthase: inactivation by 2,3-dialdehyde ATP and mutational analyses (2006), Biochim. Biophys. Acta, 1764, 199-210.
[Chang 2007] Chang, Y.F.; Martin, S.S.; Baldwin, E.P.; Carman, G.M. Phosphorylation of human CTP synthetase 1 by protein kinase C: identification of Ser(462) and Thr(455) as major sites of phosphorylation (2007), J. Biol. Chem., 282, 17613-17622.
[Higgins 2007] Higgins, M.J.; Graves, P.R.; Graves, L.M. Regulation of human cytidine triphosphate synthetase 1 by glycogen synthase kinase 3 (2007), J. Biol. Chem., 282, 29493-29503.
[Choi 2007] Choi, M.G.; Carman, G.M. Phosphorylation of human CTP synthetase 1 by protein kinase A: identification of Thr455 as a major site of phosphorylation (2007), J. Biol. Chem., 282, 5367-5377.
[Lunn 2007] Lunn, F.A.; Macdonnell, J.E.; Bearne, S.L. Structural requirements for the activation of Escherichia coli CTP synthase by the allosteric effector GTP are stringent, but requirements for inhibition are Lax (2007), J. Biol. Chem., 283, 2010-2020.
[Braun 2007] Braun, O.; Knipp, M.; Chesnov, S.; Vasak, M. Specific reactions of S-nitrosothiols with cysteine hydrolases: A comparative study between dimethylargininase-1 and CTP synthetase (2007), Protein Sci., 16, 1522-1534.
[Lunn 2008] Lunn, F.A.; Macleod, T.J.; Bearne, S.L. Mutational analysis of conserved glycine residues 142, 143 and 146 reveals Gly(142) is critical for tetramerization of CTP synthase from Escherichia coli (2008), Biochem. J., 412, 113-121.
[Higgins 2008] Higgins, M.J.; Loiselle, D.; Haystead, T.A.; Graves, L.M. Human cytidine triphosphate synthetase 1 interacting proteins (2008), Nucleosides Nucleotides Nucleic Acids, 27, 850-857.
[Chang 2008] Chang, Y.F.; Carman, G.M. CTP synthetase and its role in phospholipid synthesis in the yeast Saccharomyces cerevisiae (2008), Prog. Lipid Res., 47, 333-339.
[Roy 2010] Roy, A.C.; Lunn, F.A.; Bearne, S.L. Inhibition of CTP synthase from Escherichia coli by xanthines and uric acids (2010), Bioorg. Med. Chem. Lett., 20, 141-144.
[Lauritsen 2011] Lauritsen, I.; Willemoes, M.; Jensen, K.F.; Johansson, E.; Harris, P. Structure of the dimeric form of CTP synthase from Sulfolobus solfataricus (2011), Acta Crystallogr. Sect. F, 67, 201-208.
[Kassel 2010] Kassel, K.M.; Au, d.a..R.; Higgins, M.J.; Hines, M.; Graves, L.M. Regulation of human cytidine triphosphate synthetase 2 by phosphorylation (2010), J. Biol. Chem., 285, 33727-33736.
[Ingerson-Mahar 2010] Ingerson-Mahar, M.; Briegel, A.; Werner, J.N.; Jensen, G.J.; Gitai, Z. The metabolic enzyme CTP synthase forms cytoskeletal filaments (2010), Nat. Cell Biol., 12, 739-746.
[Steeves 2011] Steeves, C.H.; Bearne, S.L. Activation and inhibition of CTP synthase from Trypanosoma brucei, the causative agent of African sleeping sickness (2011), Bioorg. Med. Chem. Lett., 21, 5188-5190.
[Gou 2014] Gou, K.M.; Chang, C.C.; Shen, Q.J.; Sung, L.Y.; Liu, J.L. CTP synthase forms cytoophidia in the cytoplasm and nucleus (2014), Exp. Cell Res., 323, 242-253.
[Azzam 2013] Azzam, G.; Liu, J.L. Only one isoform of Drosophila melanogaster CTP synthase forms the cytoophidium (2013), PLoS Genet., 9, e1003256.
[Huang 2017] Huang, Y.; Wang, J.J.; Ghosh, S.; Liu, J.L. Critical roles of CTP synthase N-terminal in cytoophidium assembly (2017), Exp. Cell Res., 354, 122-133 .
[Wang 2015] Wang, P.Y.; Lin, W.C.; Tsai, Y.C.; Cheng, M.L.; Lin, Y.H.; Tseng, S.H.; Chakraborty, A.; Pai, L.M. Regulation of CTP synthase filament formation during DNA endoreplication in Drosophila (2015), Genetics, 201, 1511-1523 .
[Noree 2014] Noree, C.; Monfort, E.; Shiau, A.K.; Wilhelm, J.E. Common regulatory control of CTP synthase enzyme activity and filament formation (2014), Mol. Biol. Cell, 25, 2282-2290 .
[Sandalli 2014] Sandalli, C.; Saral, A.; Uelker, S.; Karaoglu, H.; Belduez, A.; Copur Cicek, A. Cloning, expression, and characterization of a novel CTP synthase gene from Anoxybacillus gonensis G2 (2014), Turk. J. Biol., 38, 111-117 .